Organism: Penicillium roqueforti FM164
Core enzymes: HR-PKS, PT (DMATS)

Genes, in cluster order
- anuK (PROQFM164_S03g001173): transcription factor AnuK
- anuA (PROQFM164_S03g001174; CDM34450.1): polyketide synthase AnuA
- anuB (PROQFM164_S03g001175; CDM34451.1): short-chain dehydrogenase/reductase AnuB
- anuC (PROQFM164_S03g001176; CDM34452.1): cupin domain-containing protein AnuC
- anuD (PROQFM164_S03g001177; CDM34453.1): short-chain dehydrogenase/reductase AnuD
- anuE (PROQFM164_S03g001178; CDM34454.1): cytochrome P450 monooxygenase AnuE
- anuF (PROQFM164_S03g001179; CDM34455.1): short-chain dehydrogenase/reductase AnuF
- anuG (PROQFM164_S03g001180; CDM34456.1): FAD-linked oxidoreductase AnuG
- anuH (PROQFM164_S03g001181; CDM34457.1): DMATS-type prenyltransferase AnuH
- anuI (PROQFM164_S03g001182; CDM34458.1): short-chain dehydrogenase/reductase AnuI
- anuJ (PROQFM164_S03g001183; CDM34459.1): FAD-dependent monooxygenase AnuJ

References: PMID 35939524, doi:10.1021/acs.orglett.2c02438

The cluster makes annullatin D (FunBGCs FBGC00543).